One subsystem of OptFlux repository model iCyc792, a genome-scale metabolic model of an organism that the file does not name: 3 reactions and 3 genes.
The model file names no subsystems; reactions are grouped by the subsystem or pathway that their identifiers have in BiGG, VMH, KEGG or MetaCyc, so a group may be only a fragment of its pathway.

- H2O + 3-phosphoadenylylsulfate → H+ + Phosphate + APS in the cytosol. 3'-Phospho-5'-adenylyl sulfate 3'(2')-phosphohydrolase (EC 3.1.3.7), encoded by PCC7424_4754.
- trdrd + 3-phosphoadenylylsulfate → 2 H+ + Sulfite + trdox + Adenosine 3-5-bisphosphate in the cytosol. adenosine 3',5'-bisphosphate,sulfite:oxidized-thioredoxin oxidoreductase (EC 1.8.4.8), encoded by PCC7424_4543.
- HCN + H2S2O3 ⇌ Sulfite + Thiocyanate in the cytosol. thiosulfate:cyanide sulfurtranserase (EC 2.8.1.1), encoded by PCC7424_3646.

Subsystem: Sulfur metabolism